Mebendazole
Rattus norvegicus, Comparative Toxicogenomics Database, MeSH D008463

Mebendazole results in increased expression of protein:
- Cyp1a1, Cyp1a2 (PMID 12841937)
